nickel sulfate
Oreochromis niloticus, Comparative Toxicogenomics Database, MeSH C029938

Interactions in context:
- nickel sulfate inhibits the reaction [SLC25A37 protein binds to and results in increased transport of ammonium ferrous sulfate] (PMID 29305420)
- SLC25A37 protein binds to nickel sulfate (PMID 29305420)
